Compound: Selenocysteine seleninic acid
KEGG compound C05705
Also called: Selenocysteine seleninate; 3-Seleninoalanine

## Properties
- Formula: C3H7NO4Se
- Exact mass: 200.9540
- Mol weight: 200.06

## Reactions
- L-Selenocysteine <=> Selenocysteine seleninic acid (R04933)

## Cross-references
- PubChem: 8012
- ChEBI: 28454
- PDB-CCD: SE7[PDBj]
- NIKKAJI: J2.758.831J
